Acetophenones
Homo sapiens, Comparative Toxicogenomics Database, MeSH D000098

Interactions in context:
- CYP2A13 gene polymorphism inhibits the reaction [CYP2A13 protein results in increased metabolism of Acetophenones] (PMID 18669584, 18669584)
- CYP2A13 protein results in increased metabolism of Acetophenones (PMID 18669584)
